# SH3PXD2B
Type: protein
Organism: Homo sapiens
Identifier: A1X283
Protein name: SH3 and PX domain-containing protein 2B

Curated causal relations that act on it:
- SRC (Proto-oncogene tyrosine-protein kinase Src) up-regulates the activity of SH3PXD2B by phosphorylation at Tyr508 (DMSASAGyEEISDPD).
  Evidence (PMID 20943948; Homo sapiens): C-Src-mediated phosphorylation of NoxA1 and Tks4 induces the reactive oxygen species (ROS)-dependent formation of functional invadopodia in human colon cancer cells Here, we show that the interaction of noxa1 and tks proteins is dependent on src activity. Interestingly, the abolishment of src-mediated phosphorylation of tyr110 on noxa1 and of tyr508 on tks4 blocks their binding and decreases nox1-dependent ros generation.